MNXR161518: Phospholipid: diacylglycerol acyltransferase (18:2(9Z,12Z)/20:5(5Z,8Z,11Z,14Z,17Z)/20:4(5Z,8Z,11Z,14Z))

Reaction: 1,2-Diacyl-sn-glycerol(18:2(9Z,12Z)/20:5(5Z,8Z,11Z,14Z,17Z)) + Phosphatidylcholine(16:1(9Z)/20:4(5Z,8Z,11Z,14Z)) = 1-16:1(9Z)-2-lysophosphatidylcholine + Triacylglycerol (18:2(9Z,12Z)/20:5(5Z,8Z,11Z,14Z,17Z)/20:4(5Z,8Z,11Z,14Z))
Not balanced or not checked.
Compounds:
- 1,2-Diacyl-sn-glycerol(18:2(9Z,12Z)/20:5(5Z,8Z,11Z,14Z,17Z)) (MNXM1091559; biggM:12dgr182n6205n3)
- Phosphatidylcholine(16:1(9Z)/20:4(5Z,8Z,11Z,14Z)) (MNXM1093743; biggM:pc1619Z204n6)
- 1-16:1(9Z)-2-lysophosphatidylcholine (MNXM1091650; biggM:1agpc161)
- Triacylglycerol (18:2(9Z,12Z)/20:5(5Z,8Z,11Z,14Z,17Z)/20:4(5Z,8Z,11Z,14Z)) (MNXM1094225; biggM:tag182n6205n3204n6)

The same reaction in each source database:
- BiGG PLDAGAT_LNA_EPA_ARA_PC_3_c (Phospholipid: diacylglycerol acyltransferase (18:2(9Z,12Z)/20:5(5Z,8Z,11Z,14Z,17Z)/20:4(5Z,8Z,11Z,14Z))): 1-16:1(9Z)-2-lysophosphatidylcholine + Triacylglycerol (18:2(9Z,12Z)/20:5(5Z,8Z,11Z,14Z,17Z)/20:4(5Z,8Z,11Z,14Z)) = Phosphatidylcholine(16:1(9Z)/20:4(5Z,8Z,11Z,14Z)) + 1,2-Diacyl-sn-glycerol(18:2(9Z,12Z)/20:5(5Z,8Z,11Z,14Z,17Z))
